Left side:
- 2 x cob(II)alamin: CHEBI:16304; formula C62H88CoN13O14P, charge 0; SMILES CC1=C2N3[C@@H]4[C@H](CC(N)=O)[C@@]2(C)CCC(=O)NC[C@@H](C)OP(=O)([O-])O[C@H]2[C@@H](O)[C@H](O[C@@H]2CO)n2c[n+](c5cc(C)c(C)cc52)[Co-3]325[N+]3=C1[C@@H](CCC(N)=O)C(C)(C)C3=CC1=[N+]2C(=C(C)C2=[N+]5[C@]4(C)[C@@](C)(CC(N)=O)[C@@H]2CCC(N)=O)[C@@](C)(CC(N)=O)[C@@H]1CCC(N)=O
- 2 x H2O [water]: CHEBI:15377; formula H2O, charge 0; SMILES O
- 2 x H(+) [hydron]: CHEBI:15378; formula H, charge 1; SMILES [H+]
- A [hydrogen acceptor]: CHEBI:13193; formula R, charge 0; SMILES *
Right side:
- 2 x aquacob(III)alamin: CHEBI:15852; formula C62H90CoN13O15P, charge 1; SMILES CC1=C2N3[C@@H]4[C@H](CC(N)=O)[C@@]2(C)CCC(=O)NC[C@@H](C)OP(=O)([O-])O[C@H]2[C@@H](O)[C@H](O[C@@H]2CO)n2c[n+](c5cc(C)c(C)cc52)[Co-3]325([OH2+])[N+]3=C1[C@@H](CCC(N)=O)C(C)(C)C3=CC1=[N+]2C(=C(C)C2=[N+]5[C@]4(C)[C@@](C)(CC(N)=O)[C@@H]2CCC(N)=O)[C@@](C)(CC(N)=O)[C@@H]1CCC(N)=O
- AH2 [hydrogen donor]: CHEBI:17499; formula H2R, charge 0; SMILES [H]*[H]
Reaction SMILES (left to right): [H][C@]12[C@H](CC(N)=O)[C@@]3(C)CCC(=O)NC[C@@H](C)OP(=O)([O-])O[C@H]4[C@@H](O)[C@H](O[C@@H]4CO)N4/C=[N+](\C5=CC(C)=C(C)C=C54)[Co-3]456N1/C3=C(/C)C1=[N+]4/C(=C\C3=[N+]5/C(=C(/C)C4=[N+]6[C@]2(C)[C@@](C)(CC(N)=O)[C@@H]4CCC(N)=O)[C@@](C)(CC(N)=O)[C@@H]3CCC(N)=O)C(C)(C)[C@@H]1CCC(N)=O.[H][C@]12[C@H](CC(N)=O)[C@@]3(C)CCC(=O)NC[C@@H](C)OP(=O)([O-])O[C@H]4[C@@H](O)[C@H](O[C@@H]4CO)N4/C=[N+](\C5=CC(C)=C(C)C=C54)[Co-3]456N1/C3=C(/C)C1=[N+]4/C(=C\C3=[N+]5/C(=C(/C)C4=[N+]6[C@]2(C)[C@@](C)(CC(N)=O)[C@@H]4CCC(N)=O)[C@@](C)(CC(N)=O)[C@@H]3CCC(N)=O)C(C)(C)[C@@H]1CCC(N)=O.*.[H]O[H].[H]O[H].[H+].[H+]>>[H][O+]([H])[Co-3]1234N5/C6=C(/C)C7=[N+]1/C(=C\C1=[N+]2/C(=C(/C)C2=[N+]3[C@](C)([C@@](C)(CC(N)=O)[C@@H]2CCC(N)=O)[C@@]5([H])[C@H](CC(N)=O)[C@@]6(C)CCC(=O)NC[C@@H](C)OP(=O)([O-])O[C@H]2[C@@H](O)[C@H](O[C@@H]2CO)N2/C=[N+]/4C3=CC(C)=C(C)C=C32)[C@@](C)(CC(N)=O)[C@@H]1CCC(N)=O)C(C)(C)[C@@H]7CCC(N)=O.[H][O+]([H])[Co-3]1234N5/C6=C(/C)C7=[N+]1/C(=C\C1=[N+]2/C(=C(/C)C2=[N+]3[C@](C)([C@@](C)(CC(N)=O)[C@@H]2CCC(N)=O)[C@@]5([H])[C@H](CC(N)=O)[C@@]6(C)CCC(=O)NC[C@@H](C)OP(=O)([O-])O[C@H]2[C@@H](O)[C@H](O[C@@H]2CO)N2/C=[N+]/4C3=CC(C)=C(C)C=C32)[C@@](C)(CC(N)=O)[C@@H]1CCC(N)=O)C(C)(C)[C@@H]7CCC(N)=O.[H]*[H]
Status: approved, chemically balanced.

Enzymes curated in Swiss-Prot (4 proteins, 4 organisms):
- Homo sapiens (Human): MTRR, Methionine synthase reductase (Q9UBK8; physiological direction right-to-left; experimental; PMID:16769880)
- Bos taurus (Bovine): MTRR, Methionine synthase reductase (Q4JIJ2; physiological direction right-to-left; by similarity)
- Mus musculus (Mouse): Mtrr, Methionine synthase reductase (Q8C1A3; physiological direction right-to-left; by similarity)
- Rattus norvegicus (Rat): Mtrr, Methionine synthase reductase (Q498R1; physiological direction right-to-left; by similarity)

Literature: PMID:3114247, PMID:16769880, PMID:31773269, PMID:8373179

These participants make up RHEA:20752: 2 cob(II)alamin + A + 2 H2O + 2 H(+) = 2 aquacob(III)alamin + AH2
Gene Ontology function: GO:0030586 [methionine synthase] reductase (NADPH) activity
Comment: This reaction may occur spontaneously.
